Candidate Homo sapiens genes, from OCR of the figure and alias matching: BCR, CD40, CD79A, CD79B, CARD11, BCL10, MALT1, MYD88, IRF4, BCL6

Caption: Schematic representation of a GC centrocyte, expressing a functional surface BCR, CD40 receptor and TLR/IL-1R. Engagement of these signaling cascades in normal B cells converge on the activation of the NF-κB transcription complex, and induces the expression of hundreds of targets genes, including IRF4 and the NF-κB negative regulator TNFAIP3/A20. IRF4, in turn, downregulates BCL6 expression, allowing the release of the plasma cell master regulator PRDM1 and the development into a differentiated plasma cell. In DLBCL, a variety of genetic lesions disrupt this circuit at multiple levels specifically in the ABC-subtype, and contribute to lymphomagenesis by favoring the anti-apoptotic function of NF-κB while blocking terminal B cell differentiation. Crosses indicate inactivating mutations/deletions; lightning bolts denote activating mutations. Modified with permission from []
Paper: The Genetic Basis of Diffuse Large B Cell Lymphoma. Laura Pasqualucci. Curr Opin Hematol. ;20(4):336-344. PMC4060531, F3
Pathway figure: Genetic Basis of Diffuse Large B Cell Lymphoma
